Transcription factor: Sox5 (SRY (sex determining region Y)-box 5)
Species: Mus musculus
Database: TRRUST v2
Content: regulatory links found by sentence-based text mining and checked by hand

Activated targets (1):
- Pthlh (parathyroid hormone-like peptide): PMID 19759178

Targets, direction not stated (5):
- Sox10 (SRY (sex determining region Y)-box 10): PMID 18703590
- Ifi204 (interferon activated gene 204): PMID 18636074
- Spag6 (sperm associated antigen 6): PMID 20668334
- Nfkbib (nuclear factor of kappa light polypeptide gene enhancer in B cells inhibitor, beta): PMID 12475944
- Catsper1 (cation channel, sperm associated 1): PMID 25101494
